Reaction: glutathione disulfide (MNXM1371191) + Protein dithiol (MNXM727373) = 2 glutathione (MNXM490899) + Protein disulfide (MNXM727363)
Mass and charge balanced.

The same reaction in each source database:
- KEGG: Protein dithiol + Glutathione disulfide <=> Protein disulfide + 2 Glutathione
- ModelSEED: Oxidized glutathione + Protein dithiol = 2 GSH + Protein disulfide

Names: glutathione:protein-disulfide oxidoreductase; R03915; R_GTHPDSOR; protein-disulfide reductase (glutathione)
EC numbers: 1.8.4.2 (protein-disulfide reductase (glutathione))
Source identifiers: KEGG R03915, ModelSEED rxn06527, ModelSEED rxn34798
MetaNetX MNXR145133
